# SNARE complex (STX1A, CPLX2, SNAP-25, VAMP2)

Organism: Bos taurus
Source: CORUM
Cell line: brain
Purification: coimmunoprecipitation
Reference: PMID 12200427

SNARE (N-ethylmaleimide-sensitive factor attachment protein receptor) complexes are responsible for membrane fusion in the secretory pathway.

Subunits (4):
- CPLX2 (complexin 2): Complexin-2
- SNAP25 (synaptosome associated protein 25): Synaptosomal-associated protein 25
- STX1A (syntaxin 1A): Syntaxin-1A
- VAMP2 (vesicle associated membrane protein 2): Vesicle-associated membrane protein 2

Functions: vesicle fusion; synaptic vesicle transport; synaptic vesicle exocytosis
